MNXR149516: (gibberellin-1),2-oxoglutarate:oxygen oxidoreductase (2beta-hydroxylating)

Reaction: Gibberellin A34 (MNXM1364237) = Gibberellin A34-catabolite (MNXM8625)
Not balanced or not checked.
Compounds:
- Gibberellin A34 (MNXM1364237; keggC:C11868), C19H24O6, charge 0, SMILES C=C1C[C@]23C[C@H]1CC[C@H]2[C@@]12C[C@H](O)[C@H](O)[C@](C)(C(=O)O1)[C@H]2[C@@H]3C(=O)O
- Gibberellin A34-catabolite (MNXM8625; chebi:29594), C19H22O6, charge 0, SMILES C=C1C[C@]23C[C@H]1CC[C@H]2C1=CC(=O)[C@H](O)[C@@](C)(C(=O)O)[C@H]1[C@@H]3C(=O)O
EC numbers: 1.14.11.13 (gibberellin 2beta-dioxygenase)

The same reaction in each source database:
- KEGG R06342 ((gibberellin-1),2-oxoglutarate:oxygen oxidoreductase (2beta-hydroxylating)): Gibberellin A34 <=> Gibberellin A34-catabolite
- ModelSEED rxn04215 ((gibberellin-1),2-oxoglutarate:oxygen oxidoreductase (2beta-hydroxylating); (2beta-hydroxylating); (gibberellin-1),2-oxoglutarate:oxygen oxidoreductase; R06342): Gibberellin A34 = 3 H+ + Gibberellin A34-catabolite
